Relations of Homo sapiens EYA4 in Comparative Toxicogenomics Database, through Pathway Commons
This database curates links between chemicals and genes. Its gene-to-gene pairs are inferred by rule, often only because both genes are linked to the same chemical, so the cited papers may not show a direct effect.

EYA4 has its expression controlled by NOG [PMID 27188386].
EYA4 has its state changed by AQP7 [PMID 11972053, 32406909]; AQP9 [PMID 11972053, 19341753, 32406909]; AS3MT [PMID 28537708, 32406909]; CTSL [PMID 23968587, 32406909]; GSTO1 [PMID 16930657, 32406909]; PNP [PMID 12928150, 19248796, 32406909]; SLCO1B1 [PMID 16479312, 32406909].
EYA4 is affected by 2,2',4,4'-Tetrabromodiphenyl ether [PMID 31173147]; Arsenic [PMID 25304211]; Arsenic Trioxide [PMID 26705709]; CGP 52608 [PMID 28238834]; Manganese [PMID 17175027]; O-methyleugenol [PMID 32234424]; Resveratrol [PMID 23557933]; aflatoxin B1 [PMID 27153756]; all-trans-retinoic acid [PMID 21934132, 23724009]; aristolochic acid A [PMID 33212167]; arsenite(3-) [PMID 32406909]; benzo[a]pyrene [PMID 27901495]; benzo[a]pyrene diol epoxide I [PMID 19150397]; bisphenol A [PMID 29275510]; butanal [PMID 26079696]; carbamazepine [PMID 25979313]; chromium atom [PMID 21437242]; dexamethasone [PMID 34742744]; dorsomorphin [PMID 27188386]; doxorubicin [PMID 29803840]; entinostat [PMID 26272509, 27188386]; fonofos [PMID 22847954]; manganese(II) chloride [PMID 17175027]; methylarsonous acid [PMID 18448484]; methylmercury chloride [PMID 28001369].
EYA4 is affected by nickel atom [PMID 25583101]; parathion [PMID 22847954]; perfluorononanoic acid [PMID 32588087]; perfluorooctanoic acid [PMID 36326898]; potassium chromate [PMID 22714537]; sodium arsenite [PMID 18448484, 29301061]; terbufos [PMID 22847954]; trichostatin A [PMID 24935251, 26272509, 27188386]; valproic acid [PMID 23179753, 24383497, 25979313, 26272509, 27188386, 28001369 and 1 more]; vorinostat [PMID 26272509, 27188386].
EYA4 is in a complex with G3BP1; RORA.